Protoporphyrin-IX biosynthesis in Methylacidiphilum infernorum (isolate V4) (Methylokorus infernorum (strain V4))

Class: Porphyrin-containing compound metabolism

Sub-pathway: 5-aminolevulinate from L-glutamyl-tRNA(Glu)
Step 2 of 2: Glutamate-1-semialdehyde 2,1-aminomutase, gene hemL (Minf_1903), UniProt B3DY05, EC 5.4.3.8
  (S)-4-amino-5-oxopentanoate = 5-aminolevulinate [RHEA:14265]
  Cofactors: pyridoxal 5'-phosphate
  Location: Cytoplasm
  Evidence for the pathway: by sequence model
